NRBP1 (Homo sapiens): relations recorded in Comparative Toxicogenomics Database
This database curates links between chemicals and genes. Its gene-to-gene pairs are inferred by rule, often only because both genes are linked to the same chemical, so the cited papers may not show a direct effect.

NRBP1 has its expression controlled by FGF2 [PMID 37664457].
NRBP1 is affected by 5-aza-2'-deoxycytidine [PMID 17908484]; Bisphenol B [PMID 34186270]; FR900359 [PMID 37730182]; atrazine [PMID 22378314]; benzo[a]pyrene [PMID 27901495]; bisphenol A [PMID 31675489, 34186270, 37567409]; bisphenol F [PMID 34186270]; cyclosporin A [PMID 25562108]; genistein [PMID 16705744]; ivermectin [PMID 32959892]; urethane [PMID 28818685]; valproic acid [PMID 29154799].